An enzyme

Reaction:
UDP-2-acetamido-2,6-dideoxy-beta-L-talose + NAD(P)+ = UDP-2-acetamido-2,6-beta-L-arabino-hexul-4-ose + NAD(P)H + H+

Reactions in KEGG:
UDP-2-acetamido-2,6-dideoxy-beta-L-lyxo-4-hexulose + NADPH + H+ <=> UDP-2-acetamido-2,6-dideoxy-beta-L-talose + NADP+ (R12552)
UDP-2-acetamido-2,6-dideoxy-beta-L-arabino-hexos-4-ulose <=> UDP-2-acetamido-2,6-dideoxy-beta-L-lyxo-4-hexulose (R12553)
UDP-2-acetamido-2,6-dideoxy-beta-L-talose + NADP+ <=> UDP-2-acetamido-2,6-dideoxy-beta-L-arabino-hexos-4-ulose + NADPH + H+ (R10665)

Substrates:
UDP-2-acetamido-2,6-dideoxy-beta-L-talose; NAD+; NADP+

Products:
UDP-2-acetamido-2,6-beta-L-arabino-hexul-4-ose; NADH; NADPH; H+

Pathways:
O-Antigen nucleotide sugar biosynthesis (map00541)
Metabolic pathways (map01100)

Name of this enzyme: UDP-2-acetamido-2,6-beta-L-arabino-hexul-4-ose reductase
EC 1.1.1.367
Class: Oxidoreductases > Acting on the CH-OH group of donors > With NAD+ or NADP+ as acceptor
Systematic name: UDP-2-acetamido-2,6-dideoxy-L-talose:NADP+ oxidoreductase
Also called: WbjC; Cap5F

Comment:
Part of the biosynthesis of UDP-N-acetyl-L-fucosamine. Isolated from the bacteria Pseudomonas aeruginosa and Staphylococcus aureus.

Orthologs:
UDP-2-acetamido-2,6-beta-L-arabino-hexul-4-ose reductase (wbjC, K19068)

History:
EC 1.1.1.367 created 2014

References:
Kneidinger B et al. Three highly conserved proteins catalyze the conversion of UDP-N-acetyl-D-glucosamine to precursors for the biosynthesis of O antigen in Pseudomonas aeruginosa O11 and capsule in Staphylococcus aureus type 5. Implications for the UDP-N-acetyl-L-fucosamine biosynthetic pathway. J Biol Chem 278:3615-27 (2003) PMID:12464616
Mulrooney EF et al. Biosynthesis of UDP-N-acetyl-L-fucosamine, a precursor to the biosynthesis of lipopolysaccharide in Pseudomonas aeruginosa serotype O11. J Biol Chem 280:19535-42 (2005) PMID:15778500
Miyafusa T et al. Expression, purification, crystallization and preliminary diffraction analysis of CapF, a capsular polysaccharide-synthesis enzyme from Staphylococcus aureus. Acta Crystallogr Sect F Struct Biol Cryst Commun 64:512-5 (2008) PMID:18540063
